Compound: 7-Dehydrodesmosterol
KEGG compound C05107
Also called: Cholesta-5,7,24-triene-3beta-ol

[Properties]
* Formula: C27H42O
* Exact mass: 382.3236
* Mol weight: 382.62

[Reactions]
* Desmosterol + Acceptor <=> 7-Dehydrodesmosterol + Reduced acceptor (R03724)
* 7-Dehydrodesmosterol + Reduced acceptor <=> 5alpha-Cholesta-7,24-dien-3beta-ol + Acceptor (R04667)
* 7-Dehydrodesmosterol + NADPH + H+ <=> 7-Dehydrocholesterol + NADP+ (R07507, EC 1.3.1.72)

[Pathways]
* Steroid biosynthesis (map00100)
* Metabolic pathways (map01100)

[Classification]
* Lipids > ST  Sterol lipids > ST01 Sterols > ST0101 Cholesterol and derivatives

[Cross-references]
* CAS: 1715-86-2
* PubChem: 7533
* ChEBI: 27910
* LIPIDMAPS: LMST01010121
* J-GLOBAL: J2.754.720F
